Type: synthetic organic, approved drug

Targets:
- Peroxisome proliferator-activated receptor-α [PPARA] (agonist; pEC50 7.3; human; PMID 25148456)
- Peroxisome proliferator-activated receptor-β/δ [PPARD] (agonist; pEC50 6.8; human; PMID 25148456)

Ligand: elafibranor